# DPAGT1, dolichyl-phosphate (UDP-N-acetylglucosamine) N-acetylglucosaminephosphotransferase 1 (GlcNAc-1-P transferase) (Macaca mulatta)

Lipid-related gene in the LIPID MAPS Proteome Database (LMP014029). Gene ID 703538. UniProt F6TXM3.

Alternate names: UDP-N-acetylglucosamine--dolichyl-phosphate N-acetylglucosaminephosphotransferase;
Map Location: chromosome:14
KEGG pathways: Metabolic pathways; N-Glycan biosynthesis; N-glycan precursor biosynthesis
GO function: phospho-N-acetylmuramoyl-pentapeptide-transferase activity (IEA); UDP-N-acetylglucosamine-dolichyl-phosphate N-acetylglucosaminephosphotransferase activity (IEA)
GO process: dolichol biosynthetic process (IEA); protein N-linked glycosylation (IEA)
GO component: integral component of membrane (IEA); intracellular membrane-bounded organelle (IEA)
Domains: Glycosyl transferase, family 4